Drospirenone, ethinyl estradiol and levomefolate calcium
KEGG drug D12130
Also called: Beyaz (TN); Safyral (TN); Tydemy (TN)

[Properties]
* Component: Drospirenone, Ethinyl estradiol, Levomefolate calcium

[Efficacy]
* Contraceptive, Menstruation disorder agent

[Metabolism]
* Enzyme: CYP3A4

[Class]
* Metabolizing enzyme substrate
* DG01633  CYP3A/CYP3A4 substrate
* DG02913  CYP3A4 substrate

[Classification]
* USP drug classification > Contraceptives > Oral Contraceptives Combinations > Drospirenone/ Ethinyl Estradiol/ Levomefolate Calcium
* Drug groups > Metabolizing enzyme substrate > DG01633  CYP3A/CYP3A4 substrate > DG02913  CYP3A4 substrate
* Drug metabolizing enzymes and transporters [br08309.html] > Drug metabolizing enzymes

[Comment]
* Drospirenone is a substrate of CYP3A4.
* Product: D12130<US>
